MNXR185595: reaction in the MetaNetX namespace

Reaction: Seryl-Seryl-Carrier-Proteins + a 2,3-dihydroxybenzoyl-L-arginyl-[L-arginyl-carrier protein] + H2O = 2 ACP + vanchrobactin
Not balanced or not checked.

The same reaction in each source database:
- ModelSEED rxn44205: H2O + DHB-Arginyl-Arginyl-Carrier-Proteins + Seryl-Seryl-Carrier-Proteins = 2 H+ + 2 ACP + N-[N'-(2,3-dihydroxybenzoyl)arginyl]serine
